Reaction: D-Glycero-D-manno-heptose 7-phosphate + WcbL <-> Enzyme-ligand complex (SABIO-RK)

Burkholderia pseudomallei: D-glycero-beta-D-manno-heptose-7-phosphate kinase (EC 2.7.1.167), wcbL (H7C745). Source: Unraveling the B. pseudomallei Heptokinase WcbL: From Structure to Drug Discovery (PMID 26687481).
  WcbL + D-Glycero-D-manno-heptose 7-phosphate => Enzyme-ligand complex